NPRL3: pathway-derived functional interactions
Reactome functional interaction network. Organism: Homo sapiens.

NPRL3 inhibits (-) [inhibition, same complex] CASTOR1, CASTOR2, SAMTOR, SESN1, SESN2.
NPRL3 is functionally linked, without direction, to [activation, inhibition] ATP6V0B, ATP6V0C, ATP6V0D1, ATP6V0D2, ATP6V0E1, ATP6V0E2, ATP6V1A, ATP6V1B1, ATP6V1B2, ATP6V1C1, ATP6V1C2, ATP6V1D, ATP6V1E1, ATP6V1E2, ATP6V1F, ATP6V1G1, ATP6V1G2, ATP6V1G3, ATP6V1H, LAMTOR1, LAMTOR2, LAMTOR3, LAMTOR4, LAMTOR5, MLST8, MTOR, RHEB, RPTOR, RRAGA, RRAGB, RRAGC, RRAGD, TCIRG1.
NPRL3 is functionally linked, without direction, to [same complex, same reaction] DEPDC5, ITFG2, KICS2, KPTN, MIOS, NPRL2, SEC13, SEH1L, SZT2, WDR24, WDR59.